Reaction: ATP + Neomycin B <-> ADP + Neomycin B phosphate (SABIO-RK)
MetaNetX Reaction: MNXR130346

Enterococcus faecalis: Phosphotransferases with an alcohol group as acceptor (EC 2.7.1), aacA-aphD (P0A0C2). Source: Prodigious substrate specificity of AAC(6')-APH(2''), an aminoglycoside antibiotic resistance determinant in enterococci and staphylococci (PMID 10021417).
  Neomycin B + ATP => Neomycin B phosphate + ADP; rate law Michaelis-Menten; recombinant; pH 8; kcat 0.19 ± 0.01 s^-1, kcat/Km(Neomycin B) 1e+05 M^-1 s^-1, concentration(ATP) 0.001 M, concentration(unknown compound) 0.02 mg/ml, Km(Neomycin B) 1.9e-06 ± 2e-07 M